Kinetic measurements of one enzymatic reaction
Pyrococcus horikoshii: Methyltransferases (EC 2.1.1), PH1991 (O57712). Source: Archaeal NSUN6 catalyzes m5C72 modification on a wide-range of specific tRNAs (PMID 30541086).
  - forward direction

Reaction: S-Adenosyl-L-methionine + tRNA(Ser)(UGA)-cytosine <-> S-Adenosyl-L-homocysteine + tRNA(Ser)(UGA)-5-methylcytosine (SABIO-RK)